Gelsolin (gene GSN, UniProt P06396, HMDBP07709, locus 9q33); also called ADF, AGEL, Actin-depolymerizing factor, Brevin

Organism: Homo sapiens
Location: Isoform 1:Secreted
General function: Involved in actin binding
Specific function: Calcium-regulated, actin-modulating protein that binds to the plus (or barbed) ends of actin monomers or filaments, preventing monomer exchange (end-blocking or capping). It can promote the assembly of monomers into filaments (nucleation) as well as sever filaments already formed
Domains: Gelsolin (PF00626)

Associated metabolites:
Calcium

Gene Ontology:
Function: cytoskeletal protein binding; actin binding; binding; protein binding

References:
PMID 15489334, PMID 16959974, PMID 12665801, PMID 3020431, PMID 6092370, PMID 2157434, PMID 2153578, PMID 8703941, PMID 9003812, PMID 10210201, PMID 8395021, PMID 8599675, PMID 2176481, PMID 1338910